# small antisense RNA RyeA
KEGG ortholog K28182
Symbol: ryeA

## Genes in model organisms
* Escherichia coli K-12 MG1655: ryeA
